sauchinone
Homo sapiens, Comparative Toxicogenomics Database, MeSH C410958

Sauchinone results in decreased phosphorylation of protein:
- EIF4EBP1, MAPK1, MAPK3, MTOR, RPS6KB1 (PMID 27871897)

Sauchinone results in decreased expression of protein:
- BCL2, CASP3, CCND1 (PMID 27871897)

Sauchinone results in increased phosphorylation of protein:
- ACACA, STK11 (PMID 27871897)

Sauchinone results in increased expression of protein:
- CDKN1A, CDKN1B (PMID 27871897)

Sauchinone results in increased cleavage of protein:
- PARP1 (PMID 27871897)

Interactions in context:
- sauchinone inhibits the reaction [nodularin results in increased expression of CASP8 mRNA] (PMID 27061667)
- sauchinone inhibits the reaction [nodularin results in increased expression of CXCL8 mRNA] (PMID 27061667)
- sauchinone inhibits the reaction [nodularin results in increased expression of FOS mRNA] (PMID 27061667)
- sauchinone inhibits the reaction [nodularin results in increased expression of FOSL1 mRNA] (PMID 27061667)
- sauchinone inhibits the reaction [cobaltous chloride results in increased expression of HIF1A protein] (PMID 25451574, 27871897)
- sauchinone inhibits the reaction [TGFB1 protein results in increased expression of HIF1A protein] (PMID 25451574)
- sauchinone inhibits the reaction [IL1B protein results in increased abundance of Dinoprostone] (PMID 29356224)
- sauchinone inhibits the reaction [IL1B protein results in increased abundance of Nitric Oxide] (PMID 29356224)
- sauchinone inhibits the reaction [IL1B protein results in increased expression of MMP13 protein] (PMID 29356224)
- sauchinone inhibits the reaction [IL1B protein results in increased expression of MMP3 protein] (PMID 29356224)
- sauchinone inhibits the reaction [IL1B protein results in increased expression of NFKBIA protein] (PMID 29356224)
- sauchinone inhibits the reaction [IL1B protein results in increased expression of NOS2 protein] (PMID 29356224)
- sauchinone inhibits the reaction [IL1B protein results in increased expression of PTGS2 protein] (PMID 29356224)
- sauchinone inhibits the reaction [IL1B protein results in increased phosphorylation of RELA protein] (PMID 29356224)
- sauchinone inhibits the reaction [nodularin results in increased expression of JUND mRNA] (PMID 27061667)
- sauchinone inhibits the reaction [TGFB1 protein results in increased expression of MMP2 mRNA] (PMID 25451574)
- sauchinone inhibits the reaction [cobaltous chloride results in increased expression of SERPINE1 mRNA] (PMID 27871897)
- sauchinone inhibits the reaction [TGFB1 protein results in increased expression of SERPINE1 mRNA] (PMID 25451574)
- sauchinone inhibits the reaction [TGFB1 protein results in increased phosphorylation of SMAD2 protein] (PMID 25451574)
- sauchinone inhibits the reaction [TGFB1 protein results in increased phosphorylation of SMAD3 protein] (PMID 25451574)
- sauchinone inhibits the reaction [nodularin results in increased expression of TNF mRNA] (PMID 27061667)
- sauchinone inhibits the reaction [nodularin results in increased secretion of TNF protein] (PMID 27061667)
- sauchinone inhibits the reaction [nodularin results in increased expression of TNFRSF10B mRNA] (PMID 27061667)
- sauchinone inhibits the reaction [cobaltous chloride results in increased expression of VEGFA mRNA] (PMID 27871897)

Effects on cell and tissue processes:
- sauchinone results in increased apoptotic DNA fragmentation, in Liver, Cell Line, Tumor (PMID 27871897)
- sauchinone results in decreased cell chemotaxis, in Hep G2 Cells (PMID 27871897)
- sauchinone results in decreased cell chemotaxis, in Liver, Cell Line, Tumor (PMID 27871897)
- sauchinone inhibits the reaction [IL1B protein results in decreased cell growth], in Knee, Cartilage, Articular, Chondrocytes, Cells, Cultured (PMID 29356224)
- sauchinone results in decreased cell population proliferation, in Hep G2 Cells (PMID 27871897)
- sauchinone results in decreased cell population proliferation, in Liver, Cell Line, Tumor (PMID 27871897)
- sauchinone inhibits the reaction [Carbon Tetrachloride results in increased lipid oxidation], in Hepatic Stellate Cells, Cell Line (PMID 25451574)
- sauchinone results in increased negative regulation of mitotic cell cycle, in Liver, Cell Line, Tumor (PMID 27871897)
- sauchinone inhibits the reaction [IL1B protein results in increased nitric oxide biosynthetic process], in Knee, Cartilage, Articular, Chondrocytes, Cells, Cultured (PMID 29356224)
- sauchinone inhibits the reaction [TGFB1 protein results in increased positive regulation of autophagy], in Hepatic Stellate Cells, Cell Line (PMID 25451574)
- sauchinone inhibits the reaction [TGFB1 protein results in increased positive regulation of hepatic stellate cell activation], in Hepatic Stellate Cells, Cell Line (PMID 25451574)
- sauchinone inhibits the reaction [TGFB1 protein results in increased positive regulation of pathway-restricted SMAD protein phosphorylation], in Hepatic Stellate Cells, Cell Line (PMID 25451574)
- sauchinone inhibits the reaction [IL1B protein results in increased prostaglandin biosynthetic process], in Knee, Cartilage, Articular, Chondrocytes, Cells, Cultured (PMID 29356224)
- sauchinone inhibits the reaction [[IL1B protein results in increased prostaglandin biosynthetic process] which results in increased abundance of Dinoprostone], in Knee, Cartilage, Articular, Chondrocytes, Cells, Cultured (PMID 29356224)
- sauchinone inhibits the reaction [Carbon Tetrachloride results in increased protein oxidation], in Hepatic Stellate Cells, Cell Line (PMID 25451574)
- benzyloxycarbonyl-valyl-alanyl-aspartic acid analog inhibits the reaction [sauchinone affects regulation of mitochondrial membrane potential], in Liver, Cell Line, Tumor (PMID 27871897)
- dorsomorphin analog inhibits the reaction [sauchinone affects regulation of mitochondrial membrane potential], in Liver, Cell Line, Tumor (PMID 27871897)
- sauchinone affects regulation of mitochondrial membrane potential, in Liver, Cell Line, Tumor (PMID 27871897)
